# SCHEIBLE_TXR1M-MUTANT/WT-REPRESSED_DN

Organism: Arabidopsis thaliana
Source: PlantGSEA

Repressed expression profiles of genes that are significantly induced (arithmetic mean value >1) or repressed (arithmetic mean value <1) in txr1 mutants compared to wild type plants (TableS1 PubmedID:12897252)

Thaxtomin A is a phytotoxin produced by Streptomyces scabies and other Streptomyces species, the causative agents of common scab disease in potato and other taproot crops. at nanomolar concentrations, thaxtomin causes dramatic cell swelling, reduced seedling growth, and inhibition of cellulose synthesis in Arabidopsis. We identified a mutant of Arabidopsis, designated txr1, that exhibits increased resistance to thaxtomin as a result of a decrease in the rate of toxin uptake. The TXR1 gene was identified by map-based cloning and found to encode a novel, small protein with no apparent motifs or organelle-targeting signals. The protein, which has homologs in all fully sequenced eukaryotic genomes, is expressed in all tissues and during all developmental stages analyzed. Microarray transcript profiling of some 14,300 genes revealed two stomatin-like genes that were expressed differentially in the txr1 mutant and the wild type. We propose that TXR1 is a regulator of a transport mechanism.

Genes (19):
LTP4, BXL1, AT4G19420, ACHT5, AT4G15940, PATL2, GASA1, XYL4, RPL24A, AT2G47480, DELTA-TIP, AT2G43550, EMB2765, AT5G24240, BAM5, RNS1, RPT1A, VSP2, AT5G14120

Authors: Liming Lai and Xijin Ge
Collection: Literature
